EC 4.2.1.11: phosphopyruvate hydratase (BRENDA) (part 5 of 7)
Reaction: 2-phospho-D-glycerate = phosphoenolpyruvate + H2O

Holmes, M.; Liwak, U.; Pricop, I.; Wang, X.; Tomavo, S.; Ananvoranich, S. Silencing of tachyzoite enolase 2 alters nuclear targeting of bradyzoite enolase 1 in Toxoplasma gondii (2010), Microbes Infect., 12, 19-27.
Organisms: Toxoplasma gondii
Substrates and products: 2-phospho-D-glycerate <=> phosphoenolpyruvate + H2O
Expression: down-regulated (the introduction or expression of enolase 2 double stranded RNA successfully silences the expression of enolase 2 at the levels of transcripts and proteins)
Source tissue: bradyzoite (enolase 1 is only expressed in bradyzoites); tachyzoite (enolase 2 is only expressed in tachyzoites)
Molecular weight: 48000 Da (enolase 2 and enolase 1, SDS-PAGE)
Names used: alpha-enolase 1; alpha-enolase 2; ENO1; Eno2; enolase 1; enolase 2

Candela, M.; Biagi, E.; Centanni, M.; Turroni, S.; Vici, M.; Musiani, F.; Vitali, B.; Bergmann, S.; Hammerschmidt, S.; Brigidi, P. Bifidobacterial enolase, a cell surface receptor for human plasminogen involved in the interaction with the host (2009), Microbiology, 155, 3294-3303.
Organisms: Bifidobacterium animalis subsp. lactis, Bifidobacterium animalis subsp. lactis BI07, Bifidobacterium bifidum, Bifidobacterium bifidum S16, Bifidobacterium breve, Bifidobacterium breve BBSF, Bifidobacterium longum
Protein: eno (Q45RT9) [Bifidobacterium animalis subsp. lactis, Bifidobacterium animalis subsp. lactis BI07]; strain S123 [Bifidobacterium longum]
Natural substrates and products: 2-phospho-D-glycerate <=> phosphoenolpyruvate + H2O [Bifidobacterium bifidum, Bifidobacterium breve, Bifidobacterium longum, Bifidobacterium animalis subsp. lactis, Bifidobacterium animalis subsp. lactis BI07, Bifidobacterium bifidum S16, Bifidobacterium breve BBSF]
Substrates and products: His-tagged recombinant enolase protein shows a high affinity for human plasminogen [Bifidobacterium bifidum, Bifidobacterium breve, Bifidobacterium longum, Bifidobacterium animalis subsp. lactis, Bifidobacterium animalis subsp. lactis BI07, Bifidobacterium bifidum S16, Bifidobacterium breve BBSF]
Function: physiological function (enolase is a conserved putative human plasminogen receptor in Bifidobacterium) [Bifidobacterium bifidum, Bifidobacterium breve, Bifidobacterium animalis subsp. lactis, Bifidobacterium longum]
Localisation: cell surface [Bifidobacterium bifidum, Bifidobacterium breve, Bifidobacterium longum, Bifidobacterium animalis subsp. lactis]; cytoplasm [Bifidobacterium bifidum, Bifidobacterium breve, Bifidobacterium longum, Bifidobacterium animalis subsp. lactis]
Molecular weight: 50000 Da (SDS-PAGE) [Bifidobacterium animalis subsp. lactis]
pI: 4.7 (isoelectric focusing) [Bifidobacterium animalis subsp. lactis]
Cloning: expressed in Escherichia coli BL21 Star(DE3) cells [Bifidobacterium animalis subsp. lactis]
Purification: Ni-NTA resin column chromatography [Bifidobacterium animalis subsp. lactis]
Names used: enolase [Bifidobacterium bifidum, Bifidobacterium breve, Bifidobacterium longum, Bifidobacterium animalis subsp. lactis]

Pandey, A.; Jain, P.; Podila, G.; Tudzynski, B.; Davis, M. Cold induced Botrytis cinerea enolase (BcEnol-1) functions as a transcriptional regulator and is controlled by cAMP (2009), Mol. Genet. Genomics, 281, 135-146.
Organisms: Botrytis cinerea
Protein: strain strain BO5.10
Substrates and products: 2-phospho-D-glycerate <=> phosphoenolpyruvate + H2O
Function: physiological function (enolase from Botrytis is cold responsive, influenced by cAMP and acts putatively as a transcriptional regulator of the zinc-C6 protein family and calpain like proteases)
Expression: up-regulated (enolase is induced by cold stress and cAMP but not by heat stress)
Source tissue: mycelium
Molecular weight: 48000 Da (SDS-PAGE)
pI: 5.3 (calculated from amino acid sequence)
Cloning: expressed in Escherichia coli Rosetta cells
Purification: Ni-NTA column chromatography, gel filtration
Names used: Enol-1; enolase

Karbassi, F.; Quiros, V.; Pancholi, V.; Kornblatt, M.J. Dissociation of the octameric enolase from S. pyogenes--one interface stabilizes another (2010), PLoS ONE, 5, e8810.
Organisms: Streptococcus pyogenes
Substrates and products: 2-phospho-D-glycerate <=> phosphoenolpyruvate + H2O
Inhibitors (-): NaClO4 (enolase at 19.4 mM after incubation in 0.2 M NaClO4, has 32% of its original activity and is 21% octameric. Following a 24 h dialysis against buffer, the protein is 77% octameric and has 74% of its original activity)
IC50: 60 mM for NaClO4 (mutant enzyme F137L/E363G, in 50 mM HEPES, pH 7.5, 1 mM Mg(OAc)2); 200 mM for NaClO4 (wild type enzyme, in 50 mM HEPES, pH 7.5, 1 mM Mg(OAc)2)
Variants: F137L/E363G (the dimer-dimer interface mutant destabilizes the octameric structure, the double mutant is more easily dissociated in the presence of NaClO4 than is the wild type)
Subunits: octamer (sedimentation velocity analysis)
Molecular weight: 452000 Da (calculated molecular mass)
Cloning: expressed in Escherichia coli BL21(DE3) cells
Purification: Ni-NTA column chromatography
Names used: enolase

Tovy, A.; Siman Tov, R.; Gaentzsch, R.; Helm, M.; Ankri, S. A new nuclear function of the Entamoeba histolytica glycolytic enzyme enolase: the metabolic regulation of cytosine-5 methyltransferase 2 (Dnmt2) activity (2010), PLoS Pathog., 6, e1000775.
Organisms: Entamoeba histolytica
Natural substrates and products: 2-phospho-D-glycerate <=> phosphoenolpyruvate + H2O; enolase acts as a DNA methyltransferase 2 inhibitor. Enolase interacts with Ehmeth, and modulates its activity under conditions of glucose starvation inhibiting the binding of Ehmeth and human DNA methyltransferase 2 to Entamoeba histolytica MRS2 DNA
Localisation: cytoplasm; nucleus
Molecular weight: 47000 Da (SDS-PAGE)
Names used: alpha-enolase; enolase

Sanchez-Miguel, D.S.; Romero-Jimenez, J.; Reyes-Lopez, C.A.; Cabrera-Avila, A.L.; Carrillo-Ibarra, N.; Benitez-Cardoza, C.G. Chemical unfolding of enolase from Saccharomyces cerevisiae exhibits a three-state model (2010), Protein J., 29, 1-10.
Organisms: Saccharomyces cerevisiae
Natural substrates and products: 2-phospho-D-glycerate <=> phosphoenolpyruvate + H2O
Inhibitors (-): phosphate (competitive inhibitor of enolase)
Specific activity: enolase shows the same specific activity (110 U/mg) in Tris-acetate or Tris-HCl buffers, whereas the specific activity is diminished (70 U/mg) in phosphate buffer
Function: physiological function (enolase is a multifunctional protein that participates in glycolysis and gluconeogenesis and can act as a plasminogen receptor on the cell surface)
Names used: enolase

Hakobyan, D.; Nazaryan, K. Molecular dynamics study of interaction and substrate channeling between neuron-specific enolase and B-type phosphoglycerate mutase (2010), Proteins Struct. Funct. Bioinform., 78, 1691-1704.
Organisms: Homo sapiens
Substrates and products: 2-phospho-D-glycerate <=> phosphoenolpyruvate + H2O
Names used: gamma-enolase; neuron-specific enolase; NSE

Zhang, A.; Chen, B.; Mu, X.; Li, R.; Zheng, P.; Zhao, Y.; Chen, H.; Jin, M. Identification and characterization of a novel protective antigen, Enolase of Streptococcus suis serotype 2 (2009), Vaccine, 27, 1348-1353.
Organisms: Streptococcus suis
Protein: serotype 2, strain ZYS
Substrates and products: 2-phospho-D-glycerate <=> phosphoenolpyruvate + H2O
Function: physiological function (enolase is involved in bacterial adhesion to host epithelial cells)
Cloning: expressed in Escherichia coli BL21(DE3) cells
Purification: Ni-NTA column chromatography, gel filtration
Names used: enolase

Seweryn, E.; Pietkiewicz, J.; Bednarz-Misa, I.S.; Ceremuga, I.; Saczko, J.; Kulbacka, J.; Gamian, A. Localization of enolase in the subfractions of a breast cancer cell line (2009), Z. Naturforsch. C, 64, 754-758.
Organisms: Homo sapiens
Natural substrates and products: 2-phospho-D-glycerate <=> phosphoenolpyruvate + H2O
Localisation: cell surface; alpha-enolase is not detected in the nucleus; plasma membrane
Source tissue: MCF-7 cell
Molecular weight: 47000 Da (SDS-PAGE)
Names used: alpha-enolase; enolase

Schulz, E.C.; Tietzel, M.; Tovy, A.; Ankri, S.; Ficner, R. Structure analysis of Entamoeba histolytica enolase (2011), Acta Crystallogr. Sect. D, 67, 619-627.
Organisms: Entamoeba histolytica
Protein: ENO (C4LXE8)
Natural substrates and products: 2-phospho-D-glycerate <=> phosphoenolpyruvate + H2O
Substrates and products: 2-phospho-D-glycerate <=> phosphoenolpyruvate + H2O (substrate binding in pre-catalytic state and during catalysis, recombinant enzyme, overview)
Subunits: dimer (in the crystal structure of 2-phospho-D-glycerate-complexed enzyme, ENO forms an asymmetric dimer with one active site in the open conformation and the other active site in the closed conformation, overview)
Crystal structure: purified recombinant EhENO with two 2-phospho-D-glycerate substrate molecules bound at the two active sites, the protein solution contains 7.5 mg/ml protein in 100 mM Tris-HCl pH 7.5, 100 mM NaCl, 5 mM MgCl2, sitting-drop vapour-diffusion, 20°C, mixing of equal volumes of precipitant solution, contraining 100 mM Bis-Tris, pH 5.5, 25% w/v PEG 3350, 200 mM ammonium sulfate, and protein solution, X-ray diffractrion structure determination and analysis at 1.9 A resolution, molecular replacement
Cloning: expression of GST-tagged ENO in Escherichia coli BL21 (DE3)
Purification: recombinant GST-tagged ENO from Escherichia coli BL21 (DE3) by glutathione affinity chromatography, cleavage of the GST tag, and gel filtration
Names used: EhENO; enolase

Hernandez-Perez, L.; Depardon, F.; Fernandez-Ramirez, F.; Sanchez-Trujillo, A.; Bermudez-Cruz, R.M.; Dangott, L.; Montanez, C. alpha-Enolase binds to RNA (2011), Biochimie, 93, 1520-1528.
Organisms: Rattus norvegicus
Function: proteomic analysis and peptide mapping, 2D isoelectric focusing and mass spectrometry, overview; physiological function (enolase plays an important role in glycolysis. It also binds RNA, overview)
Localisation: nucleus
Source tissue: L-6 myoblast cell; myoblast
Subunits: x * 47000, SDS-PAGE
Molecular weight: 47000 Da (x * 47000, SDS-PAGE)
pI: 6 (isoelectric focusing)
Cloning: expression of His-tagged alpha-enolase in Escherichia coli strain BL21(DE3)
Names used: alpha-enolase; enolase

Liu, D.; He, L.; Wang, H.; Xu, M.; Sun, Z. Expression profiles of PtrLOS2 encoding an enolase required for cold-responsive gene transcription from trifoliate orange (2011), Biol. Plant., 55, 35-42.
Organisms: Citrus trifoliata
Protein: LOS2 (D7NHW9) (gene LOS2)
Natural substrates and products: 2-phospho-D-glycerate <=> phosphoenolpyruvate + H2O
Expression: down-regulated (PtrLOS2 expression in roots and stems is much higher than that in leaves under normal conditions, however, the expression of PtrLOS2 is upregulated in leaves, but downregulated in roots after cold treatments. The PtrLOS2 expression in stems is firstly up-regulated and then down-regulated after cold treatments. Abscisic acid treatment leads to upregulation of expression of PtrLOS2in leaves, while in stems and roots it is firstly downregulated and then followed by upregulation); up-regulated (PtrLOS2 expression in roots and stems is much higher than that in leaves under normal conditions, however, the expression of PtrLOS2 is upregulated in leaves, but downregulated in roots after cold treatments. The PtrLOS2 expression in stems is firstly up-regulated and then down-regulated after cold treatments. Abscisic acid treatment leads to upregulation of expression of PtrLOS2in leaves, while in stems and roots it is firstly downregulated and then followed by upregulation)
Source tissue: leaf (constitutive expression of gene LOS2); PtrLOS2 expression in roots and stems is much higher than that in leaves under normal conditions, however, the expression of PtrLOS2 is upregulated in leaves, but downregulated in roots after cold treatments. The PtrLOS2 expression in stems is firstly up-regulated and then down-regulated after cold treatments; root (constitutive expression of gene LOS2); stem (constitutive expression of gene LOS2)
Subunits: x * 47790, sequence calculation
Molecular weight: 47790 Da (x * 47790, sequence calculation)
pI: 5.54 (sequence calculation)
Cloning: gene LOS, DNA and amino acid sequence determination and analysis, semi-quantitative RT-PCR expression analysis, overview
Names used: 2-phospho-D-glycerate hydrolase; enolase

Ryu, S.Y.; Hong, G.U.; Kim, D.Y.; Ro, J.Y. Enolase 1 and calreticulin regulate the differentiation and functions of mast cells from mouse bone marrow cells (2012), Cell. Signal., 24, 60-70.
Organisms: Mus musculus
Natural substrates and products: 2-phospho-D-glycerate -> phosphoenolpyruvate + H2O
Metals and ions: enolase 1 is a metalloenzyme with an absolute requirement for divalent metal ions
Function: malfunction (enolase 1 and calreticulin siRNA reduce the [Ca2+]i levels, amounts of total TNF-alpha, and the release of TNF-alpha and leukotrienes, all of which are increased in the bone marrow-derived mast cells activated with antigen/antibody reaction); metabolism (enolase 1 is a glycolytic enzyme expressed in most tissues); physiological function (enolase 1 and calreticulin are important proteins in regulating the differentiation and functions of bone marrow-derived mast cells)
Source tissue: bone marrow cell; enolase 1 is a glycolytic enzyme expressed in most tissues; WEHI-3B cell
Variants: enolase 1 gene silencing by siRNA leading to reduced the mRNA and protein expressions of surface receptor Fc-RIalpha, surface molecules, such as c-kit, CD40, CD40 ligand and 373 VCAM-1, and also reduced granular tryptase in the culture periods, as well as expressions of enolase 1 and calreticulin. Enolase 1 or calreticulin siRNA transfected-bone marrow-derived mast cells remarkably reduce [Ca2+]i levels compared to wild-type bone marrow-derived mast cells. Both protein siRNA transfected-bone marrow-derived mast cells reduced [Ca2+]i levels more than by individual protein transfection, but does not show additive effect
Subunits: x * 47450, sequence calculation and mass spectrometry
Molecular weight: 47450 Da (x * 47450, sequence calculation and mass spectrometry)
pI: 6.37 (sequence calculation)
Cloning: co-expression of enolase 1 in bone marrow-derived mast cells with calreticulin
Names used: 2-phospho-D-glycerate hydrolyase; enolase 1

Avilan, L.; Gualdron-Lopez, M.; Quinones, W.; Gonzalez-Gonzalez, L.; Hannaert, V.; Michels, P.A.; Concepcion, J.L. Enolase: a key player in the metabolism and a probable virulence factor of trypanosomatid parasites-perspectives for its use as a therapeutic target (2011), Enzyme Res., 2011, 932549.
Organisms: Aeromonas hydrophila, Candida albicans, Echinostoma caproni, Eimeria tenella, Fasciola hepatica, Giardia intestinalis, Lactobacillus crispatus, Leishmania braziliensis, Leishmania chagasi, Leishmania donovani, Leishmania infantum, Leishmania major, Leishmania mexicana, Plasmodium falciparum, Schistosoma bovis, Schistosoma japonicum, Streptococcus pyogenes, Streptomyces mutans, Streptomyces pneumoniae, Trichomonas vaginalis, Trypanosoma brucei, Trypanosoma cruzi
Natural substrates and products: 2-phospho-D-glycerate <=> phosphoenolpyruvate + H2O [Giardia intestinalis, Trypanosoma brucei, Trichomonas vaginalis, Streptococcus pyogenes, Leishmania donovani, Trypanosoma cruzi, Candida albicans, Aeromonas hydrophila, Plasmodium falciparum, Schistosoma japonicum, Leishmania mexicana, Eimeria tenella, Leishmania major, Leishmania infantum, Fasciola hepatica, Leishmania braziliensis, Lactobacillus crispatus, Streptomyces mutans, Streptomyces pneumoniae, Leishmania chagasi, Schistosoma bovis, Echinostoma caproni]
Function: metabolism (enolase is the enzyme responsible for the reversible conversion of D-2-phosphoglycerate and phosphoenolpyruvate in glycolysis and gluconeogenesis, two metabolic pathways that are often vital for cellular function) [Giardia intestinalis, Trypanosoma brucei, Trichomonas vaginalis, Streptococcus pyogenes, Leishmania donovani, Trypanosoma cruzi, Candida albicans, Aeromonas hydrophila, Plasmodium falciparum, Schistosoma japonicum, Leishmania mexicana, Eimeria tenella, Leishmania major, Leishmania infantum, Fasciola hepatica, Leishmania braziliensis, Lactobacillus crispatus, Streptomyces mutans, Streptomyces pneumoniae, Leishmania chagasi, Schistosoma bovis, Echinostoma caproni]; physiological function (enolase can act as a plasminogen-binding protein) [Candida albicans, Plasmodium falciparum, Schistosoma bovis]; physiological function (enolase can act as a plasminogen-binding protein, an internal motif, FYDAEKKEY, is responsible for the plasminogen recognition) [Aeromonas hydrophila]; physiological function (enolase can act as a plasminogen-binding protein, an internal motif, FYDKERKVYD, is responsible for the plasminogen recognition) [Streptomyces pneumoniae]; physiological function (enolase is found both in the secretome and in association with the surface of Leishmania spp. where it probably functions as plasminogen receptor, playing a role in the parasite's invasiveness and virulence, a function possibly also present in the other trypanosomatids) [Leishmania donovani, Leishmania major, Leishmania infantum, Leishmania chagasi]; physiological function (enolase is found both in the secretome and in association with the surface of Leishmania spp. where it probably functions as plasminogen receptor, playing a role in the parasite's invasiveness and virulence, a function possibly also present in the other trypanosomatids. Enolase can act as a plasminogen-binding protein, an internal motif, AYDAERKMY, is responsible for the plasminogen recognition) [Leishmania mexicana]
Localisation: cell surface (associated to the external surface of the parasite) [Giardia intestinalis, Trichomonas vaginalis, Streptococcus pyogenes, Leishmania donovani, Trypanosoma cruzi, Schistosoma japonicum, Leishmania mexicana, Eimeria tenella, Leishmania major, Leishmania infantum, Fasciola hepatica, Leishmania braziliensis, Lactobacillus crispatus, Streptomyces mutans, Streptomyces pneumoniae, Leishmania chagasi, Schistosoma bovis, Echinostoma caproni]; cell surface (secreted enzyme associated to the external surface of the parasite) [Candida albicans, Plasmodium falciparum]; cytosol [Leishmania mexicana]; extracellular (secreted enzyme) [Giardia intestinalis, Trichomonas vaginalis, Streptococcus pyogenes, Leishmania donovani, Trypanosoma cruzi, Schistosoma japonicum, Leishmania mexicana, Eimeria tenella, Leishmania major, Fasciola hepatica, Leishmania braziliensis, Lactobacillus crispatus, Streptomyces mutans, Streptomyces pneumoniae, Schistosoma bovis, Echinostoma caproni]; extracellular (secreted enzyme associated to the external surface of the parasite) [Candida albicans, Plasmodium falciparum]; enolase is found both in the secretome and in association with the surface [Giardia intestinalis, Streptococcus pyogenes, Schistosoma japonicum, Eimeria tenella, Fasciola hepatica, Leishmania braziliensis, Lactobacillus crispatus, Streptomyces mutans, Echinostoma caproni]; enolase is found both in the secretome and in association with the surface of Leishmania spp. [Leishmania donovani, Leishmania major, Leishmania infantum, Leishmania chagasi]; enolase is found both in the secretome and in association with the surface of Leishmania spp., no activity in microsomes. Enolase does not contain a detectable secretion signal or membrane anchor region that can explain its membrane localization [Leishmania mexicana]; plasma membrane [Leishmania mexicana]; plasma membrane (enolase does not contain a detectable secretion signal or membrane anchor region that can explain its membrane localization) [Leishmania infantum, Leishmania chagasi]
Source tissue: amastigote [Trichomonas vaginalis, Leishmania donovani, Trypanosoma cruzi, Schistosoma japonicum, Leishmania mexicana, Leishmania major, Schistosoma bovis]; promastigote [Trichomonas vaginalis, Trypanosoma cruzi, Schistosoma japonicum, Leishmania mexicana, Schistosoma bovis]
Application: drug development (the glycolytic/gluconeogenic enzyme enolase is a candidate target for antiparasite drug design) [Giardia intestinalis, Trypanosoma brucei, Trichomonas vaginalis, Streptococcus pyogenes, Leishmania donovani, Trypanosoma cruzi, Candida albicans, Aeromonas hydrophila, Plasmodium falciparum, Schistosoma japonicum, Leishmania mexicana, Eimeria tenella, Leishmania major, Leishmania infantum, Fasciola hepatica, Leishmania braziliensis, Lactobacillus crispatus, Streptomyces mutans, Streptomyces pneumoniae, Leishmania chagasi, Schistosoma bovis, Echinostoma caproni]
Names used: enolase [Giardia intestinalis, Trypanosoma brucei, Trichomonas vaginalis, Streptococcus pyogenes, Leishmania donovani, Trypanosoma cruzi, Candida albicans, Aeromonas hydrophila, Plasmodium falciparum, Schistosoma japonicum, Leishmania mexicana, Eimeria tenella, Leishmania major, Leishmania infantum, Fasciola hepatica, Leishmania braziliensis, Lactobacillus crispatus, Streptomyces mutans, Streptomyces pneumoniae, Leishmania chagasi, Schistosoma bovis, Echinostoma caproni]

Segovia-Gamboa, N.C.; Talamas-Rohana, P.; Angel-Martinez, A.; Cazares-Raga, F.E.; Gonzalez-Robles, A.; Hernandez-Ramirez, V.I.; Martinez-Palomo, A.; Chavez-Munguia, B. Differentiation of Entamoeba histolytica: A possible role for enolase (2011), Exp. Parasitol., 129, 65-71.
Organisms: Entamoeba histolytica, Entamoeba histolytica HM-1-IMSS
Localisation: enolase is specifically located inside vesicles containing densely packed fibrilar material [Entamoeba histolytica]
Source tissue: from mature cysts obtained from human stools [Entamoeba histolytica]; trophozoite (recovered from liver, the enzyme expression in reduced in trophozoites continuously cultured in axenical conditions, semi-qiantitative RT-PCR expression analysis) [Entamoeba histolytica]
Subunits: x * 48000, SDS-PAGE [Entamoeba histolytica]
Molecular weight: 48000 Da (x * 48000, SDS-PAGE) [Entamoeba histolytica]
pI: 5.87 (isoelectric focusing) [Entamoeba histolytica]
Names used: enolase [Entamoeba histolytica]

Capello, M.; Ferri-Borgogno, S.; Cappello, P.; Novelli, F. alpha-Enolase: a promising therapeutic and diagnostic tumor target (2011), FEBS J., 278, 1064-1074.
Organisms: Homo sapiens
Protein: three genes, ENO1, ENO2 and ENO3 encoding for three isoforms of the enzyme, alpha-enolase, gamma-enolase, and beta-enolase, respectively
Natural substrates and products: ENOA has C-terminal lysines predominantly responsible for plasminogen activation, interaction of the plasminogen lysinebinding sites with ENOA is dependent upon recognition of ENOA C-terminal lysines K420, K422 and K434, and also K256
Function: metabolism (in tumor cells, ENOA is upregulated and supports anaerobic proliferation, cf. Warburg effect, it is expressed at the cell surface, where it promotes cancer invasion, and is subjected to a specific array of post-translational modifications, namely acetylation, methylation and phosphorylation); overexpression of ENOA is associated with tumor development through a process known as aerobic glycolysis or the Warburg effect. ENOA induces autoantibody production and induces a specific immune response in tumors, overview; physiological function (cell surface ENOA is one of the many plasminogen-binding molecules, interaction of the plasminogen lysinebinding sites with ENOA is dependent upon recognition of ENOA C-terminal lysines K420, K422 and K434, and also K256. Binding with ENOA lysyl residues leads to activation of plasminogen to plasmin by the proteolytic action of either tissue-type or urokinase-type plasminogen activators, overview. ENOA takes part, together with urokinase plasminogen activator receptor, integrins and some cytoskeletal proteins, in a multiprotein complex, called metastasome, responsible for adhesion, migration and proliferation in ovarian cancer cells)
Expression: down-regulated (In human follicular thyroid carcinoma cells, retinoic acid causes a decrease in ENOA levels that coincides with their reduced motility); up-regulated (ENOA expression is enhanced in diverse cancer cell types, e.g. cell surface ENOA in breast cancer cells, overview)
Localisation: cell surface (putative ENOA translocation mechanism, overview); extracellular; in breast, lung and pancreatic neoplasia, ENOA is localized on the surface of cancer cells, whereas in melanoma and nonsmall cell lung carcinoma cells it can also be secreted by exosomes; plasma membrane
Source tissue: brain cancer cell (ENOA is upregulated); breast cancer cell (cell surface ENOA is enhanced); cervix cancer cell (ENOA is upregulated); colonic cancer cell (ENOA is upregulated); eye cancer cell (ENOA is upregulated); follicular thyroid carcinoma cell; gastric cancer cell (ENOA is upregulated); head and neck squamous cell carcinoma cell line (ENOA is upregulated); kidney cancer cell (ENOA is upregulated); leukemia cell (ENOA is upregulated); liver cancer cell (ENOA is upregulated); lung cancer cell (ENOA is upregulated); tissue-specific expression of isozymes: ENOA is present in almost all adult tissues, beta-enolase is expressed in muscle tissues, and gamma-enolase is found in neurons and neuroendocrine tissues; ovary cancer cell (ENOA is upregulated); pancreatic cancer cell (ENOA complexes with annexin A2, cytokeratin 8 and tissue-type plasminogen activator in raft membrane fractions of pancreatic cancer cells); prostate cancer cell (ENOA is upregulated); skeletal muscle cancer cell (ENOA is upregulated); skin cancer cell (ENOA is upregulated); testicular cancer cell (ENOA is upregulated)
Post-translational modification: ENOA in tumor cells is subjected to more acetylation, methylation and phoshorylation than in normal tissues; phosphoprotein; side-chain modification (acetylation, methylation)
Subunits: the monomer of ENOA consists of a smaller N-terminal domain, residues 1-133, and a larger C-terminal domain, residues 141-431
Cloning: the three genes, ENO1, ENO2 and ENO3, encoding for three isoforms of the enzyme, alpha-enolase, gamma-enolase, and beta-enolase, respectively, show high sequence identity
Names used: alpha-enolase; beta-enolase; ENOA; gamma-enolase

Nogueira, S.V.; Fonseca, F.L.; Rodrigues, M.L.; Mundodi, V.; Abi-Chacra, E.A.; Winters, M.S.; Alderete, J.F.; de Almeida Soares, C.M. Paracoccidioides brasiliensis enolase is a surface protein that binds plasminogen and mediates interaction of yeast forms with host cells (2010), Infect. Immun., 78, 4040-4050.
Organisms: Paracoccidioides brasiliensis, Paracoccidioides brasiliensis ATCC MYA-826
Protein: A5JQI1 [Paracoccidioides brasiliensis, Paracoccidioides brasiliensis ATCC MYA-826]
Function: physiological function (enolase acts as a fibronectin binding protein in Paracoccidioides brasiliensis. Association between recombinant PbEno and plasminogen is lysine-dependent and is dependent on cell surface localization of PbENo, since purified rPbEno, in its soluble form, inhibits plasminogen binding to fixed cells, interaction analysis, overview. Exposure of epithelial cells and phagocytes to enolase is associated with an increased expression of surface sites of adhesion. In fact, the association of Paracoccidioides brasiliensis with epithelial cells and phagocytes is increased in the presence of rPbEno) [Paracoccidioides brasiliensis]
Localisation: cell surface [Paracoccidioides brasiliensis]; cytosol [Paracoccidioides brasiliensis]; extracellular [Paracoccidioides brasiliensis]
Variants: immobilization of purified recombinant enolase [Paracoccidioides brasiliensis]
Cloning: expression of GST-tagged enolase in Escherichia coli [Paracoccidioides brasiliensis]
Names used: enolase [Paracoccidioides brasiliensis]

Isobe, Y.; Hida, H.; Nishino, H. Circadian rhythm of enolase in suprachiasmatic nucleus depends on mitochondrial function (2011), J. Neurosci. Res., 89, 936-944.
Organisms: Rattus norvegicus
Function: metabolism (in the glycolysis-related energy pathway, enolase might be involved in higher metabolic activity during the day than at night, at least in part, overview); circadian rhythm of enolase in suprachiasmatic nucleus depends on mitochondrial function. Enolase activity, coupled with lactate dehydrogenase, is higher during the light period than that in the dark. However, enolase mRNA, analyzed by RT-PCR, shows higher levels during the dark period than in the light
Names used: enolase

Wang, X.; Chen, W.; Hu, F.; Deng, C.; Zhou, C.; Lv, X.; Fan, Y.; Men, J.; Huang, Y.; Sun, J.; Hu, D.; Chen, J.; Yang, Y.; Liang, C.; Zheng, H.; Hu, X.; Xu, J.; Wu, Z.; Yu, X. Clonorchis sinensis enolase: identification and biochemical characterization of a glycolytic enzyme from excretory/secretory products (2011), Mol. Biochem. Parasitol., 177, 135-142.
Organisms: Clonorchis sinensis
Protein: propagated in livers of male Sprague-Dawley rats
Natural substrates and products: 2-phospho-D-glycerate <=> phosphoenolpyruvate + H2O; enolase shows plasminogen-binding activity
Metals and ions: K+ (activates, best at 2 mM); Mg2+ (activates, best at 10 mM)
Function: physiological function (enolase is a multifunctional enzyme that is involved in the reversible dehydration of 2-phospho-D-glycerate to phosphoenolpyruvate in glycolytic and gluconeogenesis pathways. Csenolase might play key roles in the growth of the parasites. Csenolase is an important glycolytic enzyme required for the development of Clonorchis sinensis)
Localisation: enolase as both an excretory/secretory product and a tegumental component of Clonorchis sinensis, immunohistochemical analysis
Source tissue: integument (adult worm); enolase expression analysis in adult worm, metacercaria, cercaria and egg. Csenolase is transcribed at the four life stages of Clonorchis sinensis while showing a significant higher expression level at the stage of adult worm
pH optimum: 7-8
Temperature optimum: 37 °C (assay at)
Names used: Csenolase; enolase

Das, S.; Shevade, S.; LaCount, D.J.; Jarori, G.K. Plasmodium falciparum enolase complements yeast enolase functions and associates with the parasite food vacuole (2011), Mol. Biochem. Parasitol., 179, 8-17.
Organisms: Plasmodium falciparum
Localisation: cell membrane; cytoskeleton; cytosol; food vacuole (association of enolase with the food vacuole); nucleus
Subunits: dimer (the dimeric structure of Pfeno is required for the optimal vacuolar functions)
pH optimum: 7.4 (assay at)
Cloning: ability of Pfeno to complement a mutant Saccharomyces cervisiae strain R11258 deficient in enolase activity. In this strain Tetr-Eno2, the enolase 1 gene is deleted and expression of the enolase 2 gene is under the control of a tetracycline repressible promoter. Pfeno is able to restore all three phenotypic effects fully or partially, i.e. growth retardation, vacuolar fragmentation and altered expression of certain vacuolar proteins, overview
Purification: native enzyme partially by preparation of food vacuoles
Names used: enolase; Pfeno

Han, X.; Ding, C.; Chen, H.; Hu, Q.; Yu, S. Enzymatic and biological characteristics of enolase in Brucella abortus A19 (2012), Mol. Biol. Rep., 39, 2705-2711.
Organisms: Brucella abortus, Brucella abortus A19
Protein: eno (Q2YPV0) (strain 2308, 100% sequence identity with strain A19) [Brucella abortus, Brucella abortus A19]
Natural substrates and products: 2-phospho-D-glycerate -> phosphoenolpyruvate + H2O [Brucella abortus, Brucella abortus A19]
Metals and ions: Al3+ (can partially substitute for Mg2+ or Zn2+ at 10 mM showing 68.8% of the maximal activity with 10 mM Mg2+) [Brucella abortus]; Mg2+ (activates, optimally at 10 mM) [Brucella abortus]; Mn2+ (can partially substitute for Mg2+ or Zn2+ at 10 mM showing 90.4% of the maximal activity with 10 mM Mg2+) [Brucella abortus]; 57% of maximal activity without metal ion compared to Mg2+ at 10 mM [Brucella abortus]; Ni2+ (can partially substitute for Mg2+ or Zn2+ at 10 mM showing 90.5% of the maximal activity with 10 mM Mg2+) [Brucella abortus]; Zn2+ (activates, optimally at 10 mM, best activating metal ion) [Brucella abortus]
Inhibitors (-): Cr2+ (leads to complete inhibition at 10 mM) [Brucella abortus]; Cu2+ (leads to complete inhibition at 10 mM) [Brucella abortus]; Hg2+ (leads to complete inhibition at 10 mM) [Brucella abortus]
KM: 2 mM for 2-phospho-D-glycerate (pH 8.5, 25°C, recombinant enzyme) [Brucella abortus]
Specific activity: 3909 µmol/min/mg (purifed recombinant enzyme, pH 8.5, 37°C, no metal ion added) [Brucella abortus]; 9091 µmol/min/mg (purifed recombinant enzyme, pH 8.5, 37°C, 10 mM Mg2+) [Brucella abortus]; 10050 µmol/min/mg (purifed recombinant enzyme, pH 8.5, 37°C, 10 mM Zn2+) [Brucella abortus]
Function: physiological function (the recombinant enolase exhibits fibronectin-binding ability in immunoblotting assay, suggesting that enolase may play a role in Brucella abortus colonization, persistence, and invasion of host tissue) [Brucella abortus]
Subunits: x * 49000, recombinant His-tagged enolase, SDS-PAGE [Brucella abortus]
Molecular weight: 49000 Da (x * 49000, recombinant His-tagged enolase, SDS-PAGE) [Brucella abortus]
pH optimum: 8.5 (recombinant enzyme) [Brucella abortus]
pH range: 5-10 (activity range, recombinant enzyme) [Brucella abortus]
Temperature optimum: 37 °C (recombinant enzyme) [Brucella abortus]
Thermal stability: 25-62 °C (maximally stable at 37°C, the purified recombinant enolase is thermally stable at 25°C, 37°C, 50°C, and 62°C, but is completely inhibited by a preincubation of the enzyme at 75°C after 1 h) [Brucella abortus]
Cloning: expression of His-tagged enolase in Escherichia coli strain BL21 [Brucella abortus]
Purification: recombinant His-tagged enolase from Escherichia coli strain BL21 by nickel affinity chromatography [Brucella abortus]
Names used: enolase [Brucella abortus]